Ltbp2 (MGI:MGI:99502)
GO-CAM causal activity model. Organism: Mus musculus.

Annotated activities:
- Ltbp2 acts causally upstream of or within supramolecular fiber organization (occurs in ciliary epithelium) [PMID 24908666]
- Ltbp2 acts causally upstream of or within supramolecular fiber organization [GO_REF:0000008]